Transcription factor: Sox21 (SRY (sex determining region Y)-box 21)
Species: Mus musculus
Database: TRRUST v2
Content: regulatory links found by sentence-based text mining and checked by hand

Repressed targets (1):
- Hes5 (hes family bHLH transcription factor 5): PMID 22956844
